# GNAO1 (part 1 of 5)
Type: protein
Organism: Homo sapiens
Identifier: P09471
Protein name: Guanine nucleotide-binding protein G(o) subunit alpha

Curated causal relations that act on it:
1. CHRM2 (Muscarinic acetylcholine receptor M2) up-regulates GNAO1 (indirect).
  Evidence (PMID 12665513; Homo sapiens, HEK-293 cell): Here we show that m2 muscarinic receptors and go require taos and mek3/6 as the primary intermediates activating p38 mapk in 293 cells
2. CNR1 (Cannabinoid receptor 1) up-regulates the activity of GNAO1 (indirect).
  Evidence (PMID 25012566; Homo sapiens, U-87MG cell): We subsequently analyzed whether Gαo modulates the cellular activities of Necdin. Notably, expression of Gαo significantly augmented Necdin-mediated cellular responses, such as proliferation and differentiation. Moreover, activation of type 1 cannabinoid receptor (CB1R), a Gi/oα-coupled receptor, augmented cell growth suppression, which was mediated by Gαo and Necdin in U87MG cells containing CB1R, Gαo, and Necdin as normal components.
3. ADCYAP1R1 (Pituitary adenylate cyclase-activating polypeptide type I receptor) up-regulates the activity of GNAO1 by binding.
  Evidence (PMID 37742189; Homo sapiens, HEK-293A cell; Subtype(s): GoA; Source: Martemyanov; Cell line: HEK293T (Martemyanov); % of 1' G protein subtype (GproteinDb merged): 4%): Here, we quantitatively measure the enzymatic activity of GPCRs in living cells and reveal the G protein selectivity of 124 GPCRs with the exact rank order of their G protein preference. Using this information, we establish a classification of GPCRs by functional selectivity, discover the existence of a G12/13-coupled receptor, G15-coupled receptors, and a variety of subclasses for Gi/o-, Gq-, and Gs-coupled receptors, culminating in development of the predictive algorithm of G protein selectivity.
4. ADORA1 (Adenosine receptor A1) up-regulates the activity of GNAO1 by binding.
  Evidence (PMID 31160049; Homo sapiens, HEK-293A cell; GPCR-Ga dataset): Here we systematically quantified ligand-induced interactions between 148 GPCRs and all 11 unique G alpha subunit C-termini. For each receptor, we probed chimeric G alpha subunit activation via a transforming growth factor-alpha (TGF alpha) shedding response in HEK293 cells lacking endogenous Gq/11- and G12/13- signaling.   We defined positive coupling if any member of the subfamily scored LogRAi ≥ -1 and negative coupling if all of the members scored LogRAi < -1 (Figure 3A-B). ROC analysis gives AUC = 0.78 (Figure S4A) when considering high-confidence known coupling data and suggested a threshold of LogRAi ≥ -1.0 for defining true couplings.   The score associated to this interaction has a LogRAi ≥ -1.0.
  Evidence (PMID 35302493; Homo sapiens, HEK-293A cell; Subtype(s): GoA, GoB; Source: Bouvier, Martemyanov; Cell line: HEK293T (Bouvier, Martemyanov); % of 1' G protein subtype (GproteinDb merged): 97%): This study describes the development and validation of a genetically encoded ebBRET-based biosensor platform allowing live-cell mapping of GPCR-G protein coupling preferences covering 12 heterotrimeric G proteins. Profiling of 100 therapeutically relevant human GPCRs resulted in 1500 pathway-specific concentration-response curves and revealed a great diversity of coupling profiles ranging from exquisite selectivity to broad promiscuity.In our dataset, which is the first using unmodified GPCRs and Gα proteins (except for Gs), 29% of the receptors coupled to only one family, whereas others displayed more promiscuity by coupling to 2, 3, or 4 families (36%, 25%, and 10%, respectively).
  Evidence (PMID 37742189; Homo sapiens, HEK-293A cell; Subtype(s): GoA, GoB; Source: Bouvier, Martemyanov; Cell line: HEK293T (Bouvier, Martemyanov); % of 1' G protein subtype (GproteinDb merged): 97%): Here, we quantitatively measure the enzymatic activity of GPCRs in living cells and reveal the G protein selectivity of 124 GPCRs with the exact rank order of their G protein preference. Using this information, we establish a classification of GPCRs by functional selectivity, discover the existence of a G12/13-coupled receptor, G15-coupled receptors, and a variety of subclasses for Gi/o-, Gq-, and Gs-coupled receptors, culminating in development of the predictive algorithm of G protein selectivity.
5. ADORA2A (Adenosine receptor A2a) up-regulates the activity of GNAO1 by binding.
  Evidence (PMID 31160049; Homo sapiens, HEK-293A cell; GPCR-Ga dataset): Here we systematically quantified ligand-induced interactions between 148 GPCRs and all 11 unique G alpha subunit C-termini. For each receptor, we probed chimeric G alpha subunit activation via a transforming growth factor-alpha (TGF alpha) shedding response in HEK293 cells lacking endogenous Gq/11- and G12/13- signaling.   We defined positive coupling if any member of the subfamily scored LogRAi ≥ -1 and negative coupling if all of the members scored LogRAi < -1 (Figure 3A-B). ROC analysis gives AUC = 0.78 (Figure S4A) when considering high-confidence known coupling data and suggested a threshold of LogRAi ≥ -1.0 for defining true couplings.   The score associated to this interaction has a LogRAi ≥ -1.0.
  Evidence (PMID 37742189; Homo sapiens, HEK-293A cell; Subtype(s): GoA; Source: Martemyanov; Cell line: HEK293T (Martemyanov); % of 1' G protein subtype (GproteinDb merged): 4%): Here, we quantitatively measure the enzymatic activity of GPCRs in living cells and reveal the G protein selectivity of 124 GPCRs with the exact rank order of their G protein preference. Using this information, we establish a classification of GPCRs by functional selectivity, discover the existence of a G12/13-coupled receptor, G15-coupled receptors, and a variety of subclasses for Gi/o-, Gq-, and Gs-coupled receptors, culminating in development of the predictive algorithm of G protein selectivity.
6. ADORA2B (Adenosine receptor A2b) up-regulates the activity of GNAO1 by binding.
  Evidence (PMID 31160049; Homo sapiens, HEK-293A cell; GPCR-Ga dataset): Here we systematically quantified ligand-induced interactions between 148 GPCRs and all 11 unique G alpha subunit C-termini. For each receptor, we probed chimeric G alpha subunit activation via a transforming growth factor-alpha (TGF alpha) shedding response in HEK293 cells lacking endogenous Gq/11- and G12/13- signaling.   We defined positive coupling if any member of the subfamily scored LogRAi ≥ -1 and negative coupling if all of the members scored LogRAi < -1 (Figure 3A-B). ROC analysis gives AUC = 0.78 (Figure S4A) when considering high-confidence known coupling data and suggested a threshold of LogRAi ≥ -1.0 for defining true couplings.   The score associated to this interaction has a LogRAi ≥ -1.0.
  Evidence (PMID 37742189; Homo sapiens, HEK-293A cell; Subtype(s): GoA; Source: Martemyanov; Cell line: HEK293T (Martemyanov); % of 1' G protein subtype (GproteinDb merged): 8%): Here, we quantitatively measure the enzymatic activity of GPCRs in living cells and reveal the G protein selectivity of 124 GPCRs with the exact rank order of their G protein preference. Using this information, we establish a classification of GPCRs by functional selectivity, discover the existence of a G12/13-coupled receptor, G15-coupled receptors, and a variety of subclasses for Gi/o-, Gq-, and Gs-coupled receptors, culminating in development of the predictive algorithm of G protein selectivity.
7. ADORA3 (Adenosine receptor A3) up-regulates the activity of GNAO1 by binding.
  Evidence (PMID 37742189; Homo sapiens, HEK-293A cell; Subtype(s): GoA, GoB; Source: Bouvier, Martemyanov; Cell line: HEK293T (Bouvier, Martemyanov); % of 1' G protein subtype (GproteinDb merged): 82%): Here, we quantitatively measure the enzymatic activity of GPCRs in living cells and reveal the G protein selectivity of 124 GPCRs with the exact rank order of their G protein preference. Using this information, we establish a classification of GPCRs by functional selectivity, discover the existence of a G12/13-coupled receptor, G15-coupled receptors, and a variety of subclasses for Gi/o-, Gq-, and Gs-coupled receptors, culminating in development of the predictive algorithm of G protein selectivity.
  Evidence (PMID 35302493; Homo sapiens, HEK-293A cell; Subtype(s): GoA, GoB; Source: Bouvier, Martemyanov; Cell line: HEK293T (Bouvier, Martemyanov); % of 1' G protein subtype (GproteinDb merged): 82%): This study describes the development and validation of a genetically encoded ebBRET-based biosensor platform allowing live-cell mapping of GPCR-G protein coupling preferences covering 12 heterotrimeric G proteins. Profiling of 100 therapeutically relevant human GPCRs resulted in 1500 pathway-specific concentration-response curves and revealed a great diversity of coupling profiles ranging from exquisite selectivity to broad promiscuity.In our dataset, which is the first using unmodified GPCRs and Gα proteins (except for Gs), 29% of the receptors coupled to only one family, whereas others displayed more promiscuity by coupling to 2, 3, or 4 families (36%, 25%, and 10%, respectively).
8. ADRA2A (Alpha-2A adrenergic receptor) up-regulates the activity of GNAO1 by binding.
  Evidence (PMID 37742189; Homo sapiens, HEK-293A cell; Subtype(s): GoA, GoB; Source: Bouvier, Martemyanov; Cell line: HEK293T (Bouvier, Martemyanov); % of 1' G protein subtype (GproteinDb merged): 96%): Here, we quantitatively measure the enzymatic activity of GPCRs in living cells and reveal the G protein selectivity of 124 GPCRs with the exact rank order of their G protein preference. Using this information, we establish a classification of GPCRs by functional selectivity, discover the existence of a G12/13-coupled receptor, G15-coupled receptors, and a variety of subclasses for Gi/o-, Gq-, and Gs-coupled receptors, culminating in development of the predictive algorithm of G protein selectivity.
  Evidence (PMID 35302493; Homo sapiens, HEK-293A cell; Subtype(s): GoA, GoB; Source: Bouvier, Martemyanov; Cell line: HEK293T (Bouvier, Martemyanov); % of 1' G protein subtype (GproteinDb merged): 96%): This study describes the development and validation of a genetically encoded ebBRET-based biosensor platform allowing live-cell mapping of GPCR-G protein coupling preferences covering 12 heterotrimeric G proteins. Profiling of 100 therapeutically relevant human GPCRs resulted in 1500 pathway-specific concentration-response curves and revealed a great diversity of coupling profiles ranging from exquisite selectivity to broad promiscuity.In our dataset, which is the first using unmodified GPCRs and Gα proteins (except for Gs), 29% of the receptors coupled to only one family, whereas others displayed more promiscuity by coupling to 2, 3, or 4 families (36%, 25%, and 10%, respectively).
  Evidence (PMID 31160049; Homo sapiens, HEK-293A cell; GPCR-Ga dataset): Here we systematically quantified ligand-induced interactions between 148 GPCRs and all 11 unique G alpha subunit C-termini. For each receptor, we probed chimeric G alpha subunit activation via a transforming growth factor-alpha (TGF alpha) shedding response in HEK293 cells lacking endogenous Gq/11- and G12/13- signaling.   We defined positive coupling if any member of the subfamily scored LogRAi ≥ -1 and negative coupling if all of the members scored LogRAi < -1 (Figure 3A-B). ROC analysis gives AUC = 0.78 (Figure S4A) when considering high-confidence known coupling data and suggested a threshold of LogRAi ≥ -1.0 for defining true couplings.   The score associated to this interaction has a LogRAi ≥ -1.0.
9. ADRA2B (Alpha-2B adrenergic receptor) up-regulates the activity of GNAO1 by binding.
  Evidence (PMID 37742189; Homo sapiens, HEK-293A cell; Subtype(s): GoA, GoB; Source: Bouvier, Martemyanov; Cell line: HEK293T (Bouvier, Martemyanov); % of 1' G protein subtype (GproteinDb merged): 99%): Here, we quantitatively measure the enzymatic activity of GPCRs in living cells and reveal the G protein selectivity of 124 GPCRs with the exact rank order of their G protein preference. Using this information, we establish a classification of GPCRs by functional selectivity, discover the existence of a G12/13-coupled receptor, G15-coupled receptors, and a variety of subclasses for Gi/o-, Gq-, and Gs-coupled receptors, culminating in development of the predictive algorithm of G protein selectivity.
  Evidence (PMID 31160049; Homo sapiens, HEK-293A cell; GPCR-Ga dataset): Here we systematically quantified ligand-induced interactions between 148 GPCRs and all 11 unique G alpha subunit C-termini. For each receptor, we probed chimeric G alpha subunit activation via a transforming growth factor-alpha (TGF alpha) shedding response in HEK293 cells lacking endogenous Gq/11- and G12/13- signaling.   We defined positive coupling if any member of the subfamily scored LogRAi ≥ -1 and negative coupling if all of the members scored LogRAi < -1 (Figure 3A-B). ROC analysis gives AUC = 0.78 (Figure S4A) when considering high-confidence known coupling data and suggested a threshold of LogRAi ≥ -1.0 for defining true couplings.   The score associated to this interaction has a LogRAi ≥ -1.0.
  Evidence (PMID 35302493; Homo sapiens, HEK-293A cell; Subtype(s): GoA, GoB; Source: Bouvier, Martemyanov; Cell line: HEK293T (Bouvier, Martemyanov); % of 1' G protein subtype (GproteinDb merged): 99%): This study describes the development and validation of a genetically encoded ebBRET-based biosensor platform allowing live-cell mapping of GPCR-G protein coupling preferences covering 12 heterotrimeric G proteins. Profiling of 100 therapeutically relevant human GPCRs resulted in 1500 pathway-specific concentration-response curves and revealed a great diversity of coupling profiles ranging from exquisite selectivity to broad promiscuity.In our dataset, which is the first using unmodified GPCRs and Gα proteins (except for Gs), 29% of the receptors coupled to only one family, whereas others displayed more promiscuity by coupling to 2, 3, or 4 families (36%, 25%, and 10%, respectively).
10. ADRA2C (Alpha-2C adrenergic receptor) up-regulates the activity of GNAO1 by binding.
  Evidence (PMID 35302493; Homo sapiens, HEK-293A cell; Subtype(s): GoA, GoB; Source: Bouvier, Martemyanov; Cell line: HEK293T (Bouvier, Martemyanov); % of 1' G protein subtype (GproteinDb merged): 98%): This study describes the development and validation of a genetically encoded ebBRET-based biosensor platform allowing live-cell mapping of GPCR-G protein coupling preferences covering 12 heterotrimeric G proteins. Profiling of 100 therapeutically relevant human GPCRs resulted in 1500 pathway-specific concentration-response curves and revealed a great diversity of coupling profiles ranging from exquisite selectivity to broad promiscuity.In our dataset, which is the first using unmodified GPCRs and Gα proteins (except for Gs), 29% of the receptors coupled to only one family, whereas others displayed more promiscuity by coupling to 2, 3, or 4 families (36%, 25%, and 10%, respectively).
  Evidence (PMID 37742189; Homo sapiens, HEK-293A cell; Subtype(s): GoA, GoB; Source: Bouvier, Martemyanov; Cell line: HEK293T (Bouvier, Martemyanov); % of 1' G protein subtype (GproteinDb merged): 98%): Here, we quantitatively measure the enzymatic activity of GPCRs in living cells and reveal the G protein selectivity of 124 GPCRs with the exact rank order of their G protein preference. Using this information, we establish a classification of GPCRs by functional selectivity, discover the existence of a G12/13-coupled receptor, G15-coupled receptors, and a variety of subclasses for Gi/o-, Gq-, and Gs-coupled receptors, culminating in development of the predictive algorithm of G protein selectivity.
  Evidence (PMID 31160049; Homo sapiens, HEK-293A cell; GPCR-Ga dataset): Here we systematically quantified ligand-induced interactions between 148 GPCRs and all 11 unique G alpha subunit C-termini. For each receptor, we probed chimeric G alpha subunit activation via a transforming growth factor-alpha (TGF alpha) shedding response in HEK293 cells lacking endogenous Gq/11- and G12/13- signaling.   We defined positive coupling if any member of the subfamily scored LogRAi ≥ -1 and negative coupling if all of the members scored LogRAi < -1 (Figure 3A-B). ROC analysis gives AUC = 0.78 (Figure S4A) when considering high-confidence known coupling data and suggested a threshold of LogRAi ≥ -1.0 for defining true couplings.   The score associated to this interaction has a LogRAi ≥ -1.0.
11. ADRB1 (Beta-1 adrenergic receptor) up-regulates the activity of GNAO1 by binding.
  Evidence (PMID 37742189; Homo sapiens, HEK-293A cell; Subtype(s): GoA, GoB; Source: Bouvier, Martemyanov; Cell line: HEK293T (Bouvier, Martemyanov); % of 1' G protein subtype (GproteinDb merged): 60%): Here, we quantitatively measure the enzymatic activity of GPCRs in living cells and reveal the G protein selectivity of 124 GPCRs with the exact rank order of their G protein preference. Using this information, we establish a classification of GPCRs by functional selectivity, discover the existence of a G12/13-coupled receptor, G15-coupled receptors, and a variety of subclasses for Gi/o-, Gq-, and Gs-coupled receptors, culminating in development of the predictive algorithm of G protein selectivity.
  Evidence (PMID 35302493; Homo sapiens, HEK-293A cell; Subtype(s): GoA, GoB; Source: Bouvier, Martemyanov; Cell line: HEK293T (Bouvier, Martemyanov); % of 1' G protein subtype (GproteinDb merged): 60%): This study describes the development and validation of a genetically encoded ebBRET-based biosensor platform allowing live-cell mapping of GPCR-G protein coupling preferences covering 12 heterotrimeric G proteins. Profiling of 100 therapeutically relevant human GPCRs resulted in 1500 pathway-specific concentration-response curves and revealed a great diversity of coupling profiles ranging from exquisite selectivity to broad promiscuity.In our dataset, which is the first using unmodified GPCRs and Gα proteins (except for Gs), 29% of the receptors coupled to only one family, whereas others displayed more promiscuity by coupling to 2, 3, or 4 families (36%, 25%, and 10%, respectively).
12. AGTR1 (Type-1 angiotensin II receptor) up-regulates the activity of GNAO1 by binding.
  Evidence (PMID 35302493; Homo sapiens, HEK-293A cell; Subtype(s): GoA, GoB; Source: Bouvier; Cell line: HEK293T (Bouvier); % of 1' G protein subtype (GproteinDb merged): 79%): This study describes the development and validation of a genetically encoded ebBRET-based biosensor platform allowing live-cell mapping of GPCR-G protein coupling preferences covering 12 heterotrimeric G proteins. Profiling of 100 therapeutically relevant human GPCRs resulted in 1500 pathway-specific concentration-response curves and revealed a great diversity of coupling profiles ranging from exquisite selectivity to broad promiscuity.In our dataset, which is the first using unmodified GPCRs and Gα proteins (except for Gs), 29% of the receptors coupled to only one family, whereas others displayed more promiscuity by coupling to 2, 3, or 4 families (36%, 25%, and 10%, respectively).
13. APLNR (Apelin receptor) up-regulates the activity of GNAO1 by binding.
  Evidence (PMID 37742189; Homo sapiens, HEK-293A cell; Subtype(s): GoA, GoB; Source: Bouvier, Martemyanov; Cell line: HEK293T (Bouvier, Martemyanov); % of 1' G protein subtype (GproteinDb merged): 97%): Here, we quantitatively measure the enzymatic activity of GPCRs in living cells and reveal the G protein selectivity of 124 GPCRs with the exact rank order of their G protein preference. Using this information, we establish a classification of GPCRs by functional selectivity, discover the existence of a G12/13-coupled receptor, G15-coupled receptors, and a variety of subclasses for Gi/o-, Gq-, and Gs-coupled receptors, culminating in development of the predictive algorithm of G protein selectivity.
  Evidence (PMID 35302493; Homo sapiens, HEK-293A cell; Subtype(s): GoA, GoB; Source: Bouvier, Martemyanov; Cell line: HEK293T (Bouvier, Martemyanov); % of 1' G protein subtype (GproteinDb merged): 97%): This study describes the development and validation of a genetically encoded ebBRET-based biosensor platform allowing live-cell mapping of GPCR-G protein coupling preferences covering 12 heterotrimeric G proteins. Profiling of 100 therapeutically relevant human GPCRs resulted in 1500 pathway-specific concentration-response curves and revealed a great diversity of coupling profiles ranging from exquisite selectivity to broad promiscuity.In our dataset, which is the first using unmodified GPCRs and Gα proteins (except for Gs), 29% of the receptors coupled to only one family, whereas others displayed more promiscuity by coupling to 2, 3, or 4 families (36%, 25%, and 10%, respectively).
14. AVPR1A (Vasopressin V1a receptor) up-regulates the activity of GNAO1 by binding.
  Evidence (PMID 35302493; Homo sapiens, HEK-293A cell; Subtype(s): GoA, GoB; Source: Bouvier, Martemyanov; Cell line: HEK293T (Bouvier, Martemyanov); % of 1' G protein subtype (GproteinDb merged): 78%): This study describes the development and validation of a genetically encoded ebBRET-based biosensor platform allowing live-cell mapping of GPCR-G protein coupling preferences covering 12 heterotrimeric G proteins. Profiling of 100 therapeutically relevant human GPCRs resulted in 1500 pathway-specific concentration-response curves and revealed a great diversity of coupling profiles ranging from exquisite selectivity to broad promiscuity.In our dataset, which is the first using unmodified GPCRs and Gα proteins (except for Gs), 29% of the receptors coupled to only one family, whereas others displayed more promiscuity by coupling to 2, 3, or 4 families (36%, 25%, and 10%, respectively).
  Evidence (PMID 37742189; Homo sapiens, HEK-293A cell; Subtype(s): GoA, GoB; Source: Bouvier, Martemyanov; Cell line: HEK293T (Bouvier, Martemyanov); % of 1' G protein subtype (GproteinDb merged): 78%): Here, we quantitatively measure the enzymatic activity of GPCRs in living cells and reveal the G protein selectivity of 124 GPCRs with the exact rank order of their G protein preference. Using this information, we establish a classification of GPCRs by functional selectivity, discover the existence of a G12/13-coupled receptor, G15-coupled receptors, and a variety of subclasses for Gi/o-, Gq-, and Gs-coupled receptors, culminating in development of the predictive algorithm of G protein selectivity.
15. AVPR1B (Vasopressin V1b receptor) up-regulates the activity of GNAO1 by binding.
  Evidence (PMID 37742189; Homo sapiens, HEK-293A cell; Subtype(s): GoA; Source: Martemyanov; Cell line: HEK293T (Martemyanov); % of 1' G protein subtype (GproteinDb merged): 21%): Here, we quantitatively measure the enzymatic activity of GPCRs in living cells and reveal the G protein selectivity of 124 GPCRs with the exact rank order of their G protein preference. Using this information, we establish a classification of GPCRs by functional selectivity, discover the existence of a G12/13-coupled receptor, G15-coupled receptors, and a variety of subclasses for Gi/o-, Gq-, and Gs-coupled receptors, culminating in development of the predictive algorithm of G protein selectivity.
16. AVPR2 (Vasopressin V2 receptor) up-regulates the activity of GNAO1 by binding.
  Evidence (PMID 37742189; Homo sapiens, HEK-293A cell; Subtype(s): GoA; Source: Bouvier, Martemyanov; Cell line: HEK293T (Bouvier, Martemyanov); % of 1' G protein subtype (GproteinDb merged): 30%): Here, we quantitatively measure the enzymatic activity of GPCRs in living cells and reveal the G protein selectivity of 124 GPCRs with the exact rank order of their G protein preference. Using this information, we establish a classification of GPCRs by functional selectivity, discover the existence of a G12/13-coupled receptor, G15-coupled receptors, and a variety of subclasses for Gi/o-, Gq-, and Gs-coupled receptors, culminating in development of the predictive algorithm of G protein selectivity.
17. BDKRB1 (B1 bradykinin receptor) up-regulates the activity of GNAO1 by binding.
  Evidence (PMID 31160049; Homo sapiens, HEK-293A cell; GPCR-Ga dataset): Here we systematically quantified ligand-induced interactions between 148 GPCRs and all 11 unique G alpha subunit C-termini. For each receptor, we probed chimeric G alpha subunit activation via a transforming growth factor-alpha (TGF alpha) shedding response in HEK293 cells lacking endogenous Gq/11- and G12/13- signaling.   We defined positive coupling if any member of the subfamily scored LogRAi ≥ -1 and negative coupling if all of the members scored LogRAi < -1 (Figure 3A-B). ROC analysis gives AUC = 0.78 (Figure S4A) when considering high-confidence known coupling data and suggested a threshold of LogRAi ≥ -1.0 for defining true couplings.   The score associated to this interaction has a LogRAi ≥ -1.0.
  Evidence (PMID 35302493; Homo sapiens, HEK-293A cell; Subtype(s): GoA, GoB; Source: Bouvier; Cell line: HEK293T (Bouvier); % of 1' G protein subtype (GproteinDb merged): 94%): This study describes the development and validation of a genetically encoded ebBRET-based biosensor platform allowing live-cell mapping of GPCR-G protein coupling preferences covering 12 heterotrimeric G proteins. Profiling of 100 therapeutically relevant human GPCRs resulted in 1500 pathway-specific concentration-response curves and revealed a great diversity of coupling profiles ranging from exquisite selectivity to broad promiscuity.In our dataset, which is the first using unmodified GPCRs and Gα proteins (except for Gs), 29% of the receptors coupled to only one family, whereas others displayed more promiscuity by coupling to 2, 3, or 4 families (36%, 25%, and 10%, respectively).
18. BDKRB2 (B2 bradykinin receptor) up-regulates the activity of GNAO1 by binding.
  Evidence (PMID 31160049; Homo sapiens, HEK-293A cell; GPCR-Ga dataset): Here we systematically quantified ligand-induced interactions between 148 GPCRs and all 11 unique G alpha subunit C-termini. For each receptor, we probed chimeric G alpha subunit activation via a transforming growth factor-alpha (TGF alpha) shedding response in HEK293 cells lacking endogenous Gq/11- and G12/13- signaling.   We defined positive coupling if any member of the subfamily scored LogRAi ≥ -1 and negative coupling if all of the members scored LogRAi < -1 (Figure 3A-B). ROC analysis gives AUC = 0.78 (Figure S4A) when considering high-confidence known coupling data and suggested a threshold of LogRAi ≥ -1.0 for defining true couplings.   The score associated to this interaction has a LogRAi ≥ -1.0.
  Evidence (PMID 37742189; Homo sapiens, HEK-293A cell; Subtype(s): GoA, GoB; Source: Bouvier, Martemyanov; Cell line: HEK293T (Bouvier, Martemyanov); % of 1' G protein subtype (GproteinDb merged): 82%): Here, we quantitatively measure the enzymatic activity of GPCRs in living cells and reveal the G protein selectivity of 124 GPCRs with the exact rank order of their G protein preference. Using this information, we establish a classification of GPCRs by functional selectivity, discover the existence of a G12/13-coupled receptor, G15-coupled receptors, and a variety of subclasses for Gi/o-, Gq-, and Gs-coupled receptors, culminating in development of the predictive algorithm of G protein selectivity.
  Evidence (PMID 35302493; Homo sapiens, HEK-293A cell; Subtype(s): GoA, GoB; Source: Bouvier, Martemyanov; Cell line: HEK293T (Bouvier, Martemyanov); % of 1' G protein subtype (GproteinDb merged): 82%): This study describes the development and validation of a genetically encoded ebBRET-based biosensor platform allowing live-cell mapping of GPCR-G protein coupling preferences covering 12 heterotrimeric G proteins. Profiling of 100 therapeutically relevant human GPCRs resulted in 1500 pathway-specific concentration-response curves and revealed a great diversity of coupling profiles ranging from exquisite selectivity to broad promiscuity.In our dataset, which is the first using unmodified GPCRs and Gα proteins (except for Gs), 29% of the receptors coupled to only one family, whereas others displayed more promiscuity by coupling to 2, 3, or 4 families (36%, 25%, and 10%, respectively).
19. C5AR1 (C5a anaphylatoxin chemotactic receptor 1) up-regulates the activity of GNAO1 by binding.
  Evidence (PMID 35302493; Homo sapiens, HEK-293A cell; Subtype(s): GoA, GoB; Source: Bouvier; Cell line: HEK293T (Bouvier); % of 1' G protein subtype (GproteinDb merged): 98%): This study describes the development and validation of a genetically encoded ebBRET-based biosensor platform allowing live-cell mapping of GPCR-G protein coupling preferences covering 12 heterotrimeric G proteins. Profiling of 100 therapeutically relevant human GPCRs resulted in 1500 pathway-specific concentration-response curves and revealed a great diversity of coupling profiles ranging from exquisite selectivity to broad promiscuity.In our dataset, which is the first using unmodified GPCRs and Gα proteins (except for Gs), 29% of the receptors coupled to only one family, whereas others displayed more promiscuity by coupling to 2, 3, or 4 families (36%, 25%, and 10%, respectively).
20. CALCR (Calcitonin receptor) up-regulates the activity of GNAO1 by binding.
  Evidence (PMID 37742189; Homo sapiens, HEK-293A cell; Subtype(s): GoA, GoB; Source: Bouvier, Martemyanov; Cell line: HEK293T (Bouvier, Martemyanov); % of 1' G protein subtype (GproteinDb merged): 74%): Here, we quantitatively measure the enzymatic activity of GPCRs in living cells and reveal the G protein selectivity of 124 GPCRs with the exact rank order of their G protein preference. Using this information, we establish a classification of GPCRs by functional selectivity, discover the existence of a G12/13-coupled receptor, G15-coupled receptors, and a variety of subclasses for Gi/o-, Gq-, and Gs-coupled receptors, culminating in development of the predictive algorithm of G protein selectivity.
  Evidence (PMID 35302493; Homo sapiens, HEK-293A cell; Subtype(s): GoA, GoB; Source: Bouvier, Martemyanov; Cell line: HEK293T (Bouvier, Martemyanov); % of 1' G protein subtype (GproteinDb merged): 74%): This study describes the development and validation of a genetically encoded ebBRET-based biosensor platform allowing live-cell mapping of GPCR-G protein coupling preferences covering 12 heterotrimeric G proteins. Profiling of 100 therapeutically relevant human GPCRs resulted in 1500 pathway-specific concentration-response curves and revealed a great diversity of coupling profiles ranging from exquisite selectivity to broad promiscuity.In our dataset, which is the first using unmodified GPCRs and Gα proteins (except for Gs), 29% of the receptors coupled to only one family, whereas others displayed more promiscuity by coupling to 2, 3, or 4 families (36%, 25%, and 10%, respectively).
21. CCKAR (Cholecystokinin receptor type A) up-regulates the activity of GNAO1 by binding.
  Evidence (PMID 31160049; Homo sapiens, HEK-293A cell; GPCR-Ga dataset): Here we systematically quantified ligand-induced interactions between 148 GPCRs and all 11 unique G alpha subunit C-termini. For each receptor, we probed chimeric G alpha subunit activation via a transforming growth factor-alpha (TGF alpha) shedding response in HEK293 cells lacking endogenous Gq/11- and G12/13- signaling.   We defined positive coupling if any member of the subfamily scored LogRAi ≥ -1 and negative coupling if all of the members scored LogRAi < -1 (Figure 3A-B). ROC analysis gives AUC = 0.78 (Figure S4A) when considering high-confidence known coupling data and suggested a threshold of LogRAi ≥ -1.0 for defining true couplings.   The score associated to this interaction has a LogRAi ≥ -1.0.
  Evidence (PMID 37742189; Homo sapiens, HEK-293A cell; Subtype(s): GoA, GoB; Source: Bouvier, Martemyanov; Cell line: HEK293T (Bouvier, Martemyanov); % of 1' G protein subtype (GproteinDb merged): 87%): Here, we quantitatively measure the enzymatic activity of GPCRs in living cells and reveal the G protein selectivity of 124 GPCRs with the exact rank order of their G protein preference. Using this information, we establish a classification of GPCRs by functional selectivity, discover the existence of a G12/13-coupled receptor, G15-coupled receptors, and a variety of subclasses for Gi/o-, Gq-, and Gs-coupled receptors, culminating in development of the predictive algorithm of G protein selectivity.
  Evidence (PMID 35302493; Homo sapiens, HEK-293A cell; Subtype(s): GoA, GoB; Source: Bouvier, Martemyanov; Cell line: HEK293T (Bouvier, Martemyanov); % of 1' G protein subtype (GproteinDb merged): 87%): This study describes the development and validation of a genetically encoded ebBRET-based biosensor platform allowing live-cell mapping of GPCR-G protein coupling preferences covering 12 heterotrimeric G proteins. Profiling of 100 therapeutically relevant human GPCRs resulted in 1500 pathway-specific concentration-response curves and revealed a great diversity of coupling profiles ranging from exquisite selectivity to broad promiscuity.In our dataset, which is the first using unmodified GPCRs and Gα proteins (except for Gs), 29% of the receptors coupled to only one family, whereas others displayed more promiscuity by coupling to 2, 3, or 4 families (36%, 25%, and 10%, respectively).
22. CCKBR (Gastrin/cholecystokinin type B receptor) up-regulates the activity of GNAO1 by binding.
  Evidence (PMID 31160049; Homo sapiens, HEK-293A cell; GPCR-Ga dataset): Here we systematically quantified ligand-induced interactions between 148 GPCRs and all 11 unique G alpha subunit C-termini. For each receptor, we probed chimeric G alpha subunit activation via a transforming growth factor-alpha (TGF alpha) shedding response in HEK293 cells lacking endogenous Gq/11- and G12/13- signaling.   We defined positive coupling if any member of the subfamily scored LogRAi ≥ -1 and negative coupling if all of the members scored LogRAi < -1 (Figure 3A-B). ROC analysis gives AUC = 0.78 (Figure S4A) when considering high-confidence known coupling data and suggested a threshold of LogRAi ≥ -1.0 for defining true couplings.   The score associated to this interaction has a LogRAi ≥ -1.0.
  Evidence (PMID 37742189; Homo sapiens, HEK-293A cell; Subtype(s): GoA; Source: Martemyanov; Cell line: HEK293T (Martemyanov); % of 1' G protein subtype (GproteinDb merged): 34%): Here, we quantitatively measure the enzymatic activity of GPCRs in living cells and reveal the G protein selectivity of 124 GPCRs with the exact rank order of their G protein preference. Using this information, we establish a classification of GPCRs by functional selectivity, discover the existence of a G12/13-coupled receptor, G15-coupled receptors, and a variety of subclasses for Gi/o-, Gq-, and Gs-coupled receptors, culminating in development of the predictive algorithm of G protein selectivity.
23. CCR5 (C-C chemokine receptor type 5) up-regulates the activity of GNAO1 by binding.
  Evidence (PMID 35302493; Homo sapiens, HEK-293A cell; Subtype(s): GoA, GoB; Source: Bouvier; Cell line: HEK293T (Bouvier); % of 1' G protein subtype (GproteinDb merged): 97%): This study describes the development and validation of a genetically encoded ebBRET-based biosensor platform allowing live-cell mapping of GPCR-G protein coupling preferences covering 12 heterotrimeric G proteins. Profiling of 100 therapeutically relevant human GPCRs resulted in 1500 pathway-specific concentration-response curves and revealed a great diversity of coupling profiles ranging from exquisite selectivity to broad promiscuity.In our dataset, which is the first using unmodified GPCRs and Gα proteins (except for Gs), 29% of the receptors coupled to only one family, whereas others displayed more promiscuity by coupling to 2, 3, or 4 families (36%, 25%, and 10%, respectively).
24. CCR6 (C-C chemokine receptor type 6) up-regulates the activity of GNAO1 by binding.
  Evidence (PMID 35302493; Homo sapiens, HEK-293A cell; Subtype(s): GoA, GoB; Source: Bouvier; Cell line: HEK293T (Bouvier); % of 1' G protein subtype (GproteinDb merged): 91%): This study describes the development and validation of a genetically encoded ebBRET-based biosensor platform allowing live-cell mapping of GPCR-G protein coupling preferences covering 12 heterotrimeric G proteins. Profiling of 100 therapeutically relevant human GPCRs resulted in 1500 pathway-specific concentration-response curves and revealed a great diversity of coupling profiles ranging from exquisite selectivity to broad promiscuity.In our dataset, which is the first using unmodified GPCRs and Gα proteins (except for Gs), 29% of the receptors coupled to only one family, whereas others displayed more promiscuity by coupling to 2, 3, or 4 families (36%, 25%, and 10%, respectively).
25. CHRM1 (Muscarinic acetylcholine receptor M1) up-regulates the activity of GNAO1 by binding.
  Evidence (PMID 35302493; Homo sapiens, HEK-293A cell; Subtype(s): GoA, GoB; Source: Bouvier, Martemyanov; Cell line: HEK293T (Bouvier, Martemyanov); % of 1' G protein subtype (GproteinDb merged): 61%): This study describes the development and validation of a genetically encoded ebBRET-based biosensor platform allowing live-cell mapping of GPCR-G protein coupling preferences covering 12 heterotrimeric G proteins. Profiling of 100 therapeutically relevant human GPCRs resulted in 1500 pathway-specific concentration-response curves and revealed a great diversity of coupling profiles ranging from exquisite selectivity to broad promiscuity.In our dataset, which is the first using unmodified GPCRs and Gα proteins (except for Gs), 29% of the receptors coupled to only one family, whereas others displayed more promiscuity by coupling to 2, 3, or 4 families (36%, 25%, and 10%, respectively).
  Evidence (PMID 37742189; Homo sapiens, HEK-293A cell; Subtype(s): GoA, GoB; Source: Bouvier, Martemyanov; Cell line: HEK293T (Bouvier, Martemyanov); % of 1' G protein subtype (GproteinDb merged): 61%): Here, we quantitatively measure the enzymatic activity of GPCRs in living cells and reveal the G protein selectivity of 124 GPCRs with the exact rank order of their G protein preference. Using this information, we establish a classification of GPCRs by functional selectivity, discover the existence of a G12/13-coupled receptor, G15-coupled receptors, and a variety of subclasses for Gi/o-, Gq-, and Gs-coupled receptors, culminating in development of the predictive algorithm of G protein selectivity.
26. CHRM2 (Muscarinic acetylcholine receptor M2) up-regulates the activity of GNAO1 by binding.
  Evidence (PMID 37742189; Homo sapiens, HEK-293A cell; Subtype(s): GoA, GoB; Source: Bouvier, Martemyanov; Cell line: HEK293T (Bouvier, Martemyanov); % of 1' G protein subtype (GproteinDb merged): 100%): Here, we quantitatively measure the enzymatic activity of GPCRs in living cells and reveal the G protein selectivity of 124 GPCRs with the exact rank order of their G protein preference. Using this information, we establish a classification of GPCRs by functional selectivity, discover the existence of a G12/13-coupled receptor, G15-coupled receptors, and a variety of subclasses for Gi/o-, Gq-, and Gs-coupled receptors, culminating in development of the predictive algorithm of G protein selectivity.
  Evidence (PMID 31160049; Homo sapiens; GPCR-Ga dataset): Here we systematically quantified ligand-induced interactions between 148 GPCRs and all 11 unique G alpha subunit C-termini. For each receptor, we probed chimeric G alpha subunit activation via a transforming growth factor-alpha (TGF alpha) shedding response in HEK293 cells lacking endogenous Gq/11- and G12/13- signaling.   We defined positive coupling if any member of the subfamily scored LogRAi ≥ -1 and negative coupling if all of the members scored LogRAi < -1 (Figure 3A-B). ROC analysis gives AUC = 0.78 (Figure S4A) when considering high-confidence known coupling data and suggested a threshold of LogRAi ≥ -1.0 for defining true couplings.   The score associated to this interaction has a LogRAi ≥ -1.0.
  Evidence (PMID 35302493; Homo sapiens, HEK-293A cell; Subtype(s): GoA, GoB; Source: Bouvier, Martemyanov; Cell line: HEK293T (Bouvier, Martemyanov); % of 1' G protein subtype (GproteinDb merged): 100%): This study describes the development and validation of a genetically encoded ebBRET-based biosensor platform allowing live-cell mapping of GPCR-G protein coupling preferences covering 12 heterotrimeric G proteins. Profiling of 100 therapeutically relevant human GPCRs resulted in 1500 pathway-specific concentration-response curves and revealed a great diversity of coupling profiles ranging from exquisite selectivity to broad promiscuity.In our dataset, which is the first using unmodified GPCRs and Gα proteins (except for Gs), 29% of the receptors coupled to only one family, whereas others displayed more promiscuity by coupling to 2, 3, or 4 families (36%, 25%, and 10%, respectively).
27. CHRM3 (Muscarinic acetylcholine receptor M3) up-regulates the activity of GNAO1 by binding.
  Evidence (PMID 35302493; Homo sapiens, HEK-293A cell; Subtype(s): GoA, GoB; Source: Bouvier, Martemyanov; Cell line: HEK293T (Bouvier, Martemyanov); % of 1' G protein subtype (GproteinDb merged): 69%): This study describes the development and validation of a genetically encoded ebBRET-based biosensor platform allowing live-cell mapping of GPCR-G protein coupling preferences covering 12 heterotrimeric G proteins. Profiling of 100 therapeutically relevant human GPCRs resulted in 1500 pathway-specific concentration-response curves and revealed a great diversity of coupling profiles ranging from exquisite selectivity to broad promiscuity.In our dataset, which is the first using unmodified GPCRs and Gα proteins (except for Gs), 29% of the receptors coupled to only one family, whereas others displayed more promiscuity by coupling to 2, 3, or 4 families (36%, 25%, and 10%, respectively).
  Evidence (PMID 37742189; Homo sapiens, HEK-293A cell; Subtype(s): GoA, GoB; Source: Bouvier, Martemyanov; Cell line: HEK293T (Bouvier, Martemyanov); % of 1' G protein subtype (GproteinDb merged): 69%): Here, we quantitatively measure the enzymatic activity of GPCRs in living cells and reveal the G protein selectivity of 124 GPCRs with the exact rank order of their G protein preference. Using this information, we establish a classification of GPCRs by functional selectivity, discover the existence of a G12/13-coupled receptor, G15-coupled receptors, and a variety of subclasses for Gi/o-, Gq-, and Gs-coupled receptors, culminating in development of the predictive algorithm of G protein selectivity.
28. CHRM4 (Muscarinic acetylcholine receptor M4) up-regulates the activity of GNAO1 by binding.
  Evidence (PMID 35302493; Homo sapiens, HEK-293A cell; Subtype(s): GoA, GoB; Source: Bouvier, Martemyanov; Cell line: HEK293T (Bouvier, Martemyanov); % of 1' G protein subtype (GproteinDb merged): 100%): This study describes the development and validation of a genetically encoded ebBRET-based biosensor platform allowing live-cell mapping of GPCR-G protein coupling preferences covering 12 heterotrimeric G proteins. Profiling of 100 therapeutically relevant human GPCRs resulted in 1500 pathway-specific concentration-response curves and revealed a great diversity of coupling profiles ranging from exquisite selectivity to broad promiscuity.In our dataset, which is the first using unmodified GPCRs and Gα proteins (except for Gs), 29% of the receptors coupled to only one family, whereas others displayed more promiscuity by coupling to 2, 3, or 4 families (36%, 25%, and 10%, respectively).
  Evidence (PMID 37742189; Homo sapiens, HEK-293A cell; Subtype(s): GoA, GoB; Source: Bouvier, Martemyanov; Cell line: HEK293T (Bouvier, Martemyanov); % of 1' G protein subtype (GproteinDb merged): 100%): Here, we quantitatively measure the enzymatic activity of GPCRs in living cells and reveal the G protein selectivity of 124 GPCRs with the exact rank order of their G protein preference. Using this information, we establish a classification of GPCRs by functional selectivity, discover the existence of a G12/13-coupled receptor, G15-coupled receptors, and a variety of subclasses for Gi/o-, Gq-, and Gs-coupled receptors, culminating in development of the predictive algorithm of G protein selectivity.
  Evidence (PMID 31160049; Homo sapiens, HEK-293A cell; GPCR-Ga dataset): Here we systematically quantified ligand-induced interactions between 148 GPCRs and all 11 unique G alpha subunit C-termini. For each receptor, we probed chimeric G alpha subunit activation via a transforming growth factor-alpha (TGF alpha) shedding response in HEK293 cells lacking endogenous Gq/11- and G12/13- signaling.   We defined positive coupling if any member of the subfamily scored LogRAi ≥ -1 and negative coupling if all of the members scored LogRAi < -1 (Figure 3A-B). ROC analysis gives AUC = 0.78 (Figure S4A) when considering high-confidence known coupling data and suggested a threshold of LogRAi ≥ -1.0 for defining true couplings.   The score associated to this interaction has a LogRAi ≥ -1.0.
29. CHRM5 (Muscarinic acetylcholine receptor M5) up-regulates the activity of GNAO1 by binding.
  Evidence (PMID 31160049; Homo sapiens; GPCR-Ga dataset): Here we systematically quantified ligand-induced interactions between 148 GPCRs and all 11 unique G alpha subunit C-termini. For each receptor, we probed chimeric G alpha subunit activation via a transforming growth factor-alpha (TGF alpha) shedding response in HEK293 cells lacking endogenous Gq/11- and G12/13- signaling.   We defined positive coupling if any member of the subfamily scored LogRAi ≥ -1 and negative coupling if all of the members scored LogRAi < -1 (Figure 3A-B). ROC analysis gives AUC = 0.78 (Figure S4A) when considering high-confidence known coupling data and suggested a threshold of LogRAi ≥ -1.0 for defining true couplings.   The score associated to this interaction has a LogRAi ≥ -1.0.
  Evidence (PMID 37742189; Homo sapiens, HEK-293A cell; Subtype(s): GoA; Source: Martemyanov; Cell line: HEK293T (Martemyanov); % of 1' G protein subtype (GproteinDb merged): 6%): Here, we quantitatively measure the enzymatic activity of GPCRs in living cells and reveal the G protein selectivity of 124 GPCRs with the exact rank order of their G protein preference. Using this information, we establish a classification of GPCRs by functional selectivity, discover the existence of a G12/13-coupled receptor, G15-coupled receptors, and a variety of subclasses for Gi/o-, Gq-, and Gs-coupled receptors, culminating in development of the predictive algorithm of G protein selectivity.